Cobimetinib
KEGG drug group DG01825

[Class]
Antineoplastic
DG03137  MEK inhibitor

[Members]
D10405  Cobimetinib (USAN/INN)
D10615  Cobimetinib fumarate (USAN)  <US>

[Comment]
ATC code: L01EE02
